# Graft-versus-host disease
KEGG disease H00084
Category: Immune system disease

Graft-versus-host disease (GVHD) is a lethal complication of allogeneic hematopoietic stem cell transplantation (HSCT) where immunocompetent donor T cells attack the genetically disparate host cells. GVHD pathophysiology can be summerized in a three-step process. Step 1 involves the development of an inflammatory milieu resulting from damage in the host tissues induced by the preparative chemotherapy or radiotherapy regimen. Damaged tissues secrete inflammatory cytokines, including interleukin 1 (IL-1), and tumor necrosis factor (TNF-alpha ). During step 2, antigen-presenting cells (APCs) trigger the activation of donor-derived T cells, which induce further T-cell expansion, induce cytotoxic T lymphocytes (CTL) and natural killer (NK) cells responses and prime additional mononuclear phagocytes to produce TNF-alpha and IL-1. Also, nitric oxide (NO) is produced by activated macrophages, and it may contribute to the tissue damage seen during step 3. During step 3, the effector phase, activated CTL and NK cells mediate cytotoxicity against target host cells through Fas-Fas ligand interactions and perforin-granzyme B.

## Genes
IL10 (interleukin 10)
TNF (tumor necrosis factor)
IL1A (interleukin 1 alpha)
IL1RN (interleukin 1 receptor antagonist)
IFNG (interferon gamma)
IL6 (interleukin 6)
TGFB1 (transforming growth factor beta 1)
TGFB2 (transforming growth factor beta 2)
TGFB3 (transforming growth factor beta 3)
IL13 (interleukin 13)
TNFRSF1B (TNF receptor superfamily member 1B)
IL2 (interleukin 2)

## Pathways
JAK-STAT signaling pathway (hsa04630)

## Networks
Efferocytosis (nt06535)

## Drugs
Ruxolitinib phosphate
Ibrutinib
Abatacept
Belumosudil mesylate
Axatilimab
Remestemcel-L (steroid-refractory)

## Disease pathway maps
Graft-versus-host disease (hsa05332)

## Classification
Human diseases in ICD-11 classification > 04 Diseases of the immune system > Certain disorders involving the immune system > 4B24  Graft-versus-host disease
Pathway-based classification of diseases > Cellular processes > nt06535  Efferocytosis

## Cross-references
ICD-11: 4B24
MeSH: D006086
OMIM: 614395

## References
Markey KA et al. Impact of cytokine gene polymorphisms on graft-vs-host disease. Tissue Antigens 72:507-16 (2008) doi:10.1111/j.1399-0039.2008.01139.x
Holler E. Cytokines, viruses, and graft-versus-host disease. Curr Opin Hematol 9:479-84 (2002) doi:10.1097/00062752-200211000-00002
Dickinson AM and Holler E. Polymorphisms of cytokine and innate immunity genes and GVHD. Best Pract Res Clin Haematol 21:149-64 (2008) doi:10.1016/j.beha.2008.03.004
Dickinson AM et al. Haematopoietic stem cell transplantation: can our genes predict clinical outcome? Expert Rev Mol Med 9:1-19 (2007) doi:10.1017/S1462399407000488
Gilliam AC. Update on graft versus host disease. J Invest Dermatol 123:251-7 (2004) PMID:15245422 [env_factor]
Lin MT et al. Relation of an interleukin-10 promoter polymorphism to graft-versus-host disease and survival after hematopoietic-cell transplantation. N Engl J Med 349:2201-10 (2003) PMID:14657427 [IL10]
